# ESR2 (estrogen receptor 2) (part 1 of 2)

Organism: Homo sapiens
Source: CollecTRI2
Regulator class: DNA-binding transcription factor
Content: signed links from curated resources and from text mining of abstracts (ExTRI2); counts in brackets are statements of an increase or a decrease

Activated targets (274):
- ABCA1: ExTRI2 (3 up, 0 down); PMID 24398697, 21117950
- ABCB1: ExTRI2; PMID 23580569, 12174911
- ABCG1 (ATP binding cassette subfamily G member 1): ExTRI2 (2 up, 0 down); PMID 24398697
- ABL2: ExTRI2 (2 up, 0 down); PMID 17131305
- ADAM9: ExTRI2 (2 up, 0 down); PMID 26592768, 29789714
- ADIPOQ: ExTRI2; PMID 18719660, 29582200, 18584035
- AGXT: ExTRI2; PMID 31178964
- AIFM1: ExTRI2; PMID 32524997
- AKR1C3: ExTRI2; PMID 21832119
- AKT1: ExTRI2 (9 up, 5 down); PMID 21492444, 33952462, 24031087, 25535479, 32236598, 22133892, 33020300, 25206683 and 9 more
- ALAS1: ExTRI2; PMID 37509133
- AMH: ExTRI2, NTNU Curated (2 up, 0 down); PMID 13678390, 22689696, 31735954, 29275294
- ANGPT2: ExTRI2; PMID 32409702
- ANKFY1: ExTRI2; PMID 30345080
- ANXA1: ExTRI2; PMID 31297095
- APLN: ExTRI2; PMID 33497359
- APOA1: ExTRI2 (2 up, 0 down); PMID 11714848, 21117950
- AQP2: ExTRI2; PMID 30345080
- ARC: ExTRI2; PMID 20036314
- AREG: ExTRI2; PMID 25874233
- ARPC1B: ExTRI2; PMID 25637714, 27113856, 28242260
- AVP: ExTRI2, TRRUST, GEREDB (8 up, 8 down); PMID 11089536, 19383875, 12834440, 17412808, 12130554, 12531518, 23584859, 22649380 and 13 more
- BBC3: ExTRI2 (5 up, 1 down); PMID 24077289, 30990221, 25895808
- BCL2: ExTRI2, GEREDB (11 up, 8 down); PMID 18223478, 19211725, 25967966, 24785256, 26709918, 28439009, 31076571, 32943060 and 11 more
- BDNF: ExTRI2 (4 up, 2 down); PMID 24191028, 28544903, 38043834, 37790349, 26776441, 31608530, 17029253
- BECN1: ExTRI2; PMID 31383536
- BGLAP: ExTRI2; PMID 18708178, 18261710
- BIK: ExTRI2; PMID 17638070
- BMP2: ExTRI2 (6 up, 0 down); PMID 12511606
- C3 (complement C3): ExTRI2, NTNU Curated; PMID 17478088, 12200415, 10579340
- CACNA1H: ExTRI2; PMID 25958630, 19003958
- CALB1: ExTRI2; PMID 35407369
- CALB2: ExTRI2; PMID 17159139
- CAMP: ExTRI2 (2 up, 0 down); PMID 24768661
- CASQ2 (calsequestrin 2): ExTRI2; PMID 21803942
- CAV1: ExTRI2, GEREDB (3 up, 1 down); PMID 16423895, 28439009, 16636272, 12138116
- CBS: ExTRI2 (7 up, 0 down); PMID 36476832, 30277497
- CCN5 (cellular communication network factor 5): ExTRI2 (3 up, 0 down); PMID 33660790
- CCND2: ExTRI2 (3 up, 0 down); PMID 35792284, 27107935, 29789714
- CD200: ExTRI2 (2 up, 0 down); PMID 17604135
- CD274: ExTRI2; PMID 35344811
- CD40LG: ExTRI2; PMID 16755656
- CD44: ExTRI2; PMID 36054915
- CD47: ExTRI2 (3 up, 0 down); PMID 35305523, 29071206
- CDH13: ExTRI2; PMID 28439009
- CDH5 (cadherin 5): ExTRI2; PMID 35406411
- CDKN1A: ExTRI2, TRRUST, SIGNOR, NTNU Curated (18 up, 6 down); PMID 11517191, 14729654, 15947116, 19217708, 25737208, 24552459, 32853964, 16188119 and 15 more
- CDKN1B: ExTRI2, GEREDB, NTNU Curated (9 up, 0 down); PMID 14729654, 19487281, 19602591, 35792284, 33163677, 24056172, 14745018
- CLDN5: ExTRI2; PMID 19910637, 26784014
- CLDN6: ExTRI2; PMID 31412908
- CORO1A: ExTRI2; PMID 23197372
- CREB1 (cAMP responsive element binding protein 1): ExTRI2; PMID 31608530
- CRH: ExTRI2, TRRUST, TFactS, SIGNOR (7 up, 1 down); PMID 12161509, 8408641, 18597742, 29704202, 15564578, 22649380, 17947358, 36879670 and 1 more
- CRYZ: ExTRI2 (4 up, 0 down); PMID 22700872, 21167702
- CSF2 (colony stimulating factor 2): ExTRI2; PMID 14612399
- CST5: ExTRI2; PMID 33754337
- CTH: ExTRI2 (3 up, 0 down); PMID 30277497
- CTSD: ExTRI2, TRRUST, NTNU Curated, DoRothEA_A (5 up, 0 down); PMID 10037443, 16219765, 21516480, 19491296
- CXCL3: ExTRI2; PMID 29844175
- CXCL8: ExTRI2, NTNU Curated (7 up, 2 down); PMID 21266854, 20378727, 30478740
- CXCR4: ExTRI2; PMID 35064116, 24486245, 25420519
- CYP11A1: ExTRI2; PMID 33676987, 38031019
- CYP19A1: ExTRI2 (3 up, 1 down); PMID 28706210, 33676987, 27167072, 22271292, 31698960, 30152543, 30705253, 18579664
- CYP1A1: ExTRI2 (2 up, 0 down); PMID 18953099, 19470599
- CYP1B1: ExTRI2, GEREDB, NTNU Curated (2 up, 0 down); PMID 19470599
- CYP2B6 (cytochrome P450 family 2 subfamily B member 6): ExTRI2; PMID 20079471
- DCN: ExTRI2; PMID 22895361
- DCTN6: ExTRI2 (5 up, 0 down); PMID 25858474, 19602591, 31506431, 24031087, 14745018, 19487281
- DLG4: ExTRI2, GEREDB (2 up, 0 down); PMID 20036314, 18297067
- DLK1: ExTRI2; PMID 29486135
- DMRT1: ExTRI2 (2 up, 0 down); PMID 24056172
- DNAAF4: NTNU Curated; PMID 22383464
- DNMT3A: ExTRI2, GEREDB (2 up, 0 down); PMID 20155458
- DNMT3B: ExTRI2, GEREDB (2 up, 0 down); PMID 20155458
- DRAM2: ExTRI2; PMID 28052027
- EGLN1: ExTRI2 (2 up, 0 down); PMID 23487784, 29394091
- EGR1 (early growth response 1): ExTRI2, TFactS (6 up, 0 down); PMID 21777515, 21516480, 31711895, 19491296
- EIF2AK3: ExTRI2 (2 up, 0 down); PMID 33849823, 30864727
- ELN: ExTRI2; PMID 25275480
- ENTPD1: ExTRI2; PMID 31457100
- EPHB2: ExTRI2; PMID 19357782
- ERN1: ExTRI2; PMID 33849823, 36696010
- EZR: ExTRI2; PMID 26850467
- F11R: ExTRI2; PMID 19433574
- FAAH: ExTRI2; PMID 22802127
- FABP4: ExTRI2; PMID 29486135
- FAM110C: ExTRI2; PMID 23580569
- FKBP5: ExTRI2; PMID 26427651, 38031019
- FOS: ExTRI2, TRRUST, GEREDB, DoRothEA_A (8 up, 2 down); PMID 10037443, 20155458, 16293641, 17980496, 31711895, 19948032, 29294029, 15538941 and 2 more
- FOXL2: ExTRI2; PMID 30599193
- FOXO3: ExTRI2 (4 up, 0 down); PMID 24077289, 25895808
- FOXP3: ExTRI2; PMID 33290273
- GADD45A: NTNU Curated; PMID 21120602
- GALR1: ExTRI2; PMID 27512003
- GATA1: ExTRI2 (7 up, 0 down); PMID 27748371, 24056172
- GATA3: ExTRI2; PMID 33290273
- GCG: ExTRI2; PMID 29618657
- GDF15: ExTRI2 (2 up, 0 down); PMID 21516480, 19491296
- GDF9: ExTRI2; PMID 29275294
- GFAP: ExTRI2 (4 up, 0 down); PMID 12470889, 33470499, 23515288, 26891996, 35622273
- GGH: ExTRI2; PMID 24284820
- GJB2: ExTRI2; PMID 15028626
- GLRX: ExTRI2; PMID 16549430
- GPX2: ExTRI2; PMID 20554624
- GRIA1: ExTRI2; PMID 18297067
- GRIN1: ExTRI2 (2 up, 0 down); PMID 31682817, 27078860, 24639345
- GSN (gelsolin): ExTRI2, GEREDB (2 up, 0 down); PMID 17597290
- H19: ExTRI2; PMID 30389909
- HAVCR2: ExTRI2; PMID 35082261
- HDLBP: TFactS; PMID 12021179
- HMGCS1: ExTRI2; PMID 34611127
- HMOX1: ExTRI2, GEREDB (5 up, 0 down); PMID 16330533, 20554624, 19474803, 20888885
- HOMER1: ExTRI2; PMID 31711895
- HOXA5: ExTRI2; PMID 33384715
- HOXB9: ExTRI2; PMID 21428455
- HOXC10: ExTRI2 (2 up, 0 down); PMID 22143955
- HOXC13: ExTRI2, NTNU Curated; PMID 19922474
- HSD11B1: ExTRI2; PMID 23190557
- HSPA5: ExTRI2; PMID 36322628
- HSPB1: ExTRI2; PMID 27179757
- HTR3A: ExTRI2; PMID 30743168
- HTR3B: ExTRI2; PMID 30743168
- IDE: ExTRI2; PMID 20053478
- IFI27: ExTRI2 (2 up, 0 down); PMID 14729654, 16830793
- IFNA5: ExTRI2; PMID 29774067
- IFNG: ExTRI2 (3 up, 1 down); PMID 18167605, 16428820, 35359959, 22488198
- IGF2BP1: ExTRI2; PMID 36889571
- IL2: ExTRI2; PMID 23911387
- IL21: ExTRI2; PMID 29481981
- IL2RA: ExTRI2; PMID 33290273
- IL33: ExTRI2; PMID 30445053, 32648964
- IL6: ExTRI2 (8 up, 5 down); PMID 29970138, 30864712, 18160129, 28439009, 21493669, 32841872, 22488198, 10499497 and 3 more
- INHA: ExTRI2; PMID 19553606
- INPP4B: ExTRI2 (2 up, 0 down); PMID 33020300
- INS: ExTRI2 (2 up, 0 down); PMID 21196169, 21470558, 22347437, 22330739
- ITGA1: ExTRI2 (2 up, 0 down); PMID 19780039
- ITGA5: ExTRI2; PMID 29071206
- ITGB1: ExTRI2 (2 up, 0 down); PMID 19780039, 20067880, 27272766
- JUN (Jun proto-oncogene, AP-1 transcription factor subunit): ExTRI2, TRRUST, DoRothEA_A (2 up, 0 down); PMID 10037443, 32943060
- KCNMB1: ExTRI2 (3 up, 0 down); PMID 37948436
- KDR: ExTRI2 (3 up, 0 down); PMID 15616479, 30308493
- KISS1: ExTRI2 (9 up, 2 down); PMID 30277501, 33676987, 26464488, 15919741, 28368450, 29580824, 27564649, 29939337 and 1 more
- KLF10: ExTRI2 (6 up, 0 down); PMID 18483178, 23197372
- KLF15: ExTRI2; PMID 29127073
- KLK3: ExTRI2 (3 up, 1 down); PMID 17503469, 17913855, 15955889
- KRT18: ExTRI2; PMID 17110437
- KRT19: ExTRI2 (2 up, 0 down); PMID 26397183, 11026574
- KRT20: ExTRI2; PMID 17073763
- KRT8: ExTRI2; PMID 19434490
- LAX1: ExTRI2; PMID 30345080
- LCN1: ExTRI2; PMID 28482871
- LDLR: ExTRI2, NTNU Curated (2 up, 0 down); PMID 14568562
- LHX2: ExTRI2; PMID 16264406
- LPL: ExTRI2; PMID 17974624
- LTBP1: ExTRI2; PMID 30345080
- LUM: ExTRI2; PMID 22895361
- MALAT1: ExTRI2; PMID 30250297
- MANF: ExTRI2; PMID 36322628
- MAPK11: ExTRI2; PMID 27930699
- MCM5: ExTRI2 (2 up, 0 down); PMID 24148819
- MDK: ExTRI2 (2 up, 0 down); PMID 22669742
- MED1: ExTRI2; PMID 20650541
- MEGF10: ExTRI2; PMID 23580569
- MET: ExTRI2; PMID 29684419
- MIF: ExTRI2; PMID 22759564
- MIR30C1: ExTRI2; PMID 33476170
- MIR765: ExTRI2 (3 up, 0 down); PMID 24837491, 33859750
- MLH1: ExTRI2 (4 up, 0 down); PMID 28404976
- MME: ExTRI2; PMID 19897485
- MMP1: ExTRI2 (4 up, 0 down); PMID 25625008, 33362719, 18358246, 36207725, 16210018
- MMP13: ExTRI2, GEREDB, NTNU Curated (3 up, 0 down); PMID 17612627, 29621430, 18358246
- MMP2: ExTRI2, GEREDB (11 up, 4 down); PMID 18313050, 28915603, 32364243, 21874257, 19799898, 23471663, 31807000, 28968951 and 4 more
- MMP9: ExTRI2 (3 up, 2 down); PMID 15208676, 31692529, 29621430, 28968951, 30864727
- MYBL2: ExTRI2; PMID 22378275
- MYD88: ExTRI2; PMID 32364243
- MYOD1: ExTRI2; PMID 22278942
- NDRG2: ExTRI2 (8 up, 0 down); PMID 33456993, 21771789, 35622273, 24796879
- NEDD9: ExTRI2; PMID 30250297
- NELL2: ExTRI2, GEREDB (2 up, 0 down); PMID 20538601
- NFE2L2: ExTRI2; PMID 24260155
- NGB: ExTRI2 (9 up, 0 down); PMID 21335947, 23190172, 27250720, 25683270, 36982977, 28948468
- NLRP6: ExTRI2; PMID 36223738
- NME2: ExTRI2; PMID 17272673
- NOS1: ExTRI2 (4 up, 0 down); PMID 38054627, 18652836, 31507154, 31576731
- NOS2 (nitric oxide synthase 2): ExTRI2, GEREDB (14 up, 7 down); PMID 18753331, 11583108, 11799247, 16361351, 30447304, 24376801, 18832649, 12827494 and 6 more
- NOS3: ExTRI2, GEREDB (18 up, 2 down); PMID 11583108, 19914929, 15790731, 27130032, 14742696, 32544536, 31576731, 31507154 and 5 more
- NOTCH1: ExTRI2, NTNU Curated (4 up, 1 down); PMID 24743148, 31695429, 28893903
- NQO1: ExTRI2; PMID 18663360
- NR1H3: ExTRI2; PMID 24398697
- NR5A1: ExTRI2; PMID 29275294
- NRF1: ExTRI2, HTRI (4 up, 1 down); PMID 18048642, 21233487, 33654697, 33362719, 23892277, 18846505
- NT5E: ExTRI2 (2 up, 0 down); PMID 26987957, 31457100
- NTRK2: ExTRI2 (2 up, 0 down); PMID 22133892, 27272766
- OCLN: ExTRI2; PMID 19433574, 26784014
- OXT (oxytocin/neurophysin I prepropeptide): ExTRI2, TRRUST, TFactS, SIGNOR, GEREDB, DoRothEA_A (6 up, 1 down); PMID 10411324, 6153132, 12834440, 11574541, 12531518, 23515287, 22434086, 35370982 and 6 more
- OXTR: ExTRI2, GEREDB, NTNU Curated (2 up, 3 down); PMID 11694763, 33633538, 24334513, 28694300, 14614214
- P2RX3: ExTRI2; PMID 25029427
- PAX7: ExTRI2; PMID 22278942
- PELP1: ExTRI2, TRRUST; PMID 15087130
- PGR: ExTRI2, GEREDB, NTNU Curated, DoRothEA_A (10 up, 8 down); PMID 19001520, 16293641, 9717846, 12761896, 11014241, 35789268, 18511514, 33676987 and 13 more
- PINK1: ExTRI2; PMID 34700017
- PLEC (plectin): ExTRI2 (2 up, 0 down); PMID 16477031, 17073763
- PLN: ExTRI2; PMID 28863192
- PML: ExTRI2 (4 up, 0 down); PMID 31506431
- POU5F1: ExTRI2 (2 up, 0 down); PMID 34463738, 23580569
- PPARA: ExTRI2 (2 up, 4 down); PMID 36963615, 36711748, 27757837, 17713419
- PRKCG: ExTRI2; PMID 34416391, 30169330
- PRL (prolactin): ExTRI2, HTRI, NTNU Curated (6 up, 0 down); PMID 18022314, 10342855, 36219868, 12806178, 15272917, 15205556
- PTCH2: ExTRI2; PMID 28482871
- PTEN: ExTRI2, NTNU Curated (7 up, 0 down); PMID 22810004, 21492444, 31604073, 26215320, 21712365, 24031087
- PTGDS: ExTRI2, GEREDB (4 up, 0 down); PMID 12829806, 24548754, 20193744
- PTGER2: ExTRI2; PMID 22257560
- PTGER4: ExTRI2; PMID 22257560
- PTGS1 (prostaglandin-endoperoxide synthase 1): ExTRI2, GEREDB (2 up, 0 down); PMID 15705965, 21832119
- PTK2B: ExTRI2; PMID 17208317
- PVALB: ExTRI2; PMID 25578914
- RARB: ExTRI2, GEREDB; PMID 15383631
- RASSF2: ExTRI2; PMID 23580569
- RHOXF1: ExTRI2; PMID 16166216
- RNF146: ExTRI2 (3 up, 0 down); PMID 30974833
- S100A6: ExTRI2; PMID 11918216
- S100A7: ExTRI2 (3 up, 0 down); PMID 17009105
- SATB2: ExTRI2; PMID 29030963
- SBNO1: ExTRI2 (4 up, 0 down); PMID 21374595
- SCARB1 (scavenger receptor class B member 1): ExTRI2 (2 up, 0 down); PMID 23192982, 12021179
- SCN9A: ExTRI2, SIGNOR (2 up, 3 down); PMID 22169964, 25029427, 22371119
- SDC2: ExTRI2 (2 up, 0 down); PMID 23374155, 36054915
- SERPINB5: ExTRI2 (2 up, 0 down); PMID 10936673, 15145521
- SFTPB: ExTRI2; PMID 21777626
- SGK1: ExTRI2 (3 up, 0 down); PMID 26827666, 37226177
- SGK3 (serum/glucocorticoid regulated kinase family member 3): ExTRI2; PMID 24739041
- SIRT3: ExTRI2 (2 up, 0 down); PMID 28459202
- SLC1A2: ExTRI2; PMID 24782323, 22488924
- SLC25A38: ExTRI2; PMID 37509133
- SLC9A3 (solute carrier family 9 member A3): ExTRI2; PMID 22358497
- SMAD7: ExTRI2; PMID 31383536
- SOD2: ExTRI2 (6 up, 2 down); PMID 27130032, 20962025, 34645153, 33362719, 21215799, 28809938, 27930699, 31396159
- SOX4: ExTRI2 (2 up, 0 down); PMID 26015225
- SPP1: ExTRI2, GEREDB (4 up, 1 down); PMID 17562975, 25957463, 31673032, 10428965
- SRA1: ExTRI2; PMID 29459405
- SRC: ExTRI2 (2 up, 0 down); PMID 17208317, 33503805
- STAR (steroidogenic acute regulatory protein): ExTRI2; PMID 29275294
- SYP: ExTRI2 (3 up, 0 down); PMID 37914154, 20036314, 18297067
- SYT17: ExTRI2; PMID 25676031
- TAC3: ExTRI2; PMID 14592957
- TAS2R64P: ExTRI2 (2 up, 0 down); PMID 11517191, 16019205, 36419896, 17671682
- TERT: ExTRI2, HTRI, TRRUST, DoRothEA_A (2 up, 0 down); PMID 12122114, 17706193, 16798746
- TFF1: ExTRI2, TRRUST, SIGNOR, NTNU Curated, DoRothEA_A (10 up, 1 down); PMID 11517191, 10037443, 16219765, 15383631, 16293641, 19376833, 11781824, 11574541
- TGFA: ExTRI2, TRRUST, SIGNOR, DoRothEA_A (7 up, 0 down); PMID 11517191, 22488924, 14630090
- TGFB1: ExTRI2 (3 up, 3 down); PMID 27664484, 34097993, 31966711, 27321970, 36993459, 37330610
- TGFB3 (transforming growth factor beta 3): NTNU Curated; PMID 12580758
- TGFBR3: ExTRI2; PMID 15878966
- TGM2: ExTRI2, HTRI; PMID 20034404, 12239089
- THBS1: ExTRI2; PMID 37979907
- TLR4: ExTRI2 (2 up, 0 down); PMID 32445868, 32364243
- TMX4: ExTRI2; PMID 35064116
- TNFAIP1: ExTRI2; PMID 24737445
- TNFAIP3: ExTRI2; PMID 32971159
- TNFRSF11B: ExTRI2 (3 up, 2 down); PMID 27664484, 18771377, 22556124, 23197372, 36337646, 29042923, 24854571, 18455292 and 2 more
- TNFSF11: ExTRI2 (2 up, 0 down); PMID 27664484, 18771377, 22556124, 36337646, 27576059, 34066107, 32771510, 24854571 and 2 more
- TP53: ExTRI2 (5 up, 3 down); PMID 30737644, 16409112, 25535479, 33456993, 22751110, 24031087, 36772966, 21712365 and 3 more
- TP73: ExTRI2; PMID 30990221
- TPH1: ExTRI2, GEREDB; PMID 15820717, 15645223
- TPH2: ExTRI2; PMID 24033289, 19559077, 35643536
- TRPV1: ExTRI2 (2 up, 1 down); PMID 18617618, 25029427, 22581043
- TTR: ExTRI2 (2 up, 0 down); PMID 23860318
- TWIST1: ExTRI2; PMID 30308493
- TYRO3: ExTRI2; PMID 29684419
- VCAM1: ExTRI2 (2 up, 0 down); PMID 16332659, 12547825, 16441950, 23519120
- VDR (vitamin D receptor): ExTRI2, GEREDB, NTNU Curated (3 up, 0 down); PMID 17556531, 15664452, 17088408, 29921374
- VEGFA (vascular endothelial growth factor A): ExTRI2, TRRUST, GEREDB, NTNU Curated (15 up, 13 down); PMID 10995484, 20385358, 12208749, 14704855, 17145865, 21435239, 34645153, 37967683 and 14 more
- VIM: ExTRI2; PMID 27179695
- VWF (von Willebrand factor): ExTRI2; PMID 16019205
- WNT10B: ExTRI2; PMID 25874233

Repressed targets (220):
- SOX2: ExTRI2; PMID 33470499
- MIR375 (microRNA 375): ExTRI2; PMID 24355881
- DUX4: ExTRI2; PMID 28263188
- UCN: ExTRI2, NTNU Curated; PMID 16672665
- FASLG: ExTRI2, GEREDB (2 up, 1 down); PMID 16216906, 25655200
- SEMA4D: ExTRI2 (0 up, 3 down); PMID 28225892
- HHIP: ExTRI2; PMID 32542407
- SOST: ExTRI2 (0 up, 9 down); PMID 29042923, 23362266, 24422120, 25046534
- TSC22D3 (TSC22 domain family member 3): ExTRI2; PMID 32632016
- BACE1: ExTRI2 (0 up, 2 down); PMID 31595422
- CDK1: ExTRI2; PMID 29228549
- CCL2: ExTRI2, GEREDB (3 up, 6 down); PMID 12787135, 22723832, 30838396, 10554242, 30864712, 36142876
- GSK3B: ExTRI2 (0 up, 3 down); PMID 28440874, 27358124
- ATP2B1: ExTRI2; PMID 29490945
- POSTN: ExTRI2; PMID 21130420, 26608078
- ICAM1 (intercellular adhesion molecule 1): ExTRI2 (1 up, 1 down); PMID 37212571, 23756706, 19758244
- FHL1: NTNU Curated; PMID 20149813
- CYP27A1: ExTRI2, GEREDB (0 up, 2 down); PMID 17482558
- SQSTM1: ExTRI2; PMID 32054506
- PHACTR4: ExTRI2; PMID 35061326
- EPHB1: ExTRI2; PMID 32141511, 30169330
- POMC: ExTRI2; PMID 29092056
- SNAI1: ExTRI2 (1 up, 1 down); PMID 35565440, 30308493, 22866146
- MYC: ExTRI2, GEREDB (3 up, 9 down); PMID 14729654, 25858474, 32992652, 19602591, 30979864, 19073877, 25242450, 20176724 and 4 more
- CYSLTR1: ExTRI2; PMID 32333795
- SLC29A4: ExTRI2; PMID 35398393
- SYNPO: ExTRI2 (1 up, 2 down); PMID 24076016
- CDC25A: ExTRI2 (1 up, 2 down); PMID 32943060, 19602591, 14745018
- CD55: ExTRI2 (0 up, 2 down); PMID 31611744, 33246308
